Organism: Bacillus cereus (strain ATCC 14579 / DSM 31 / CCUG 7414 / JCM 2152 / NBRC 15305 / NCIMB 9373 / NCTC 2599 / NRRL B-3711)

Member: Phosphate acyltransferase, gene plsX (BC_3851), UniProt Q819V4, EC 2.3.1.274
  a fatty acyl-[ACP] + phosphate = an acyl phosphate + holo-[ACP] [RHEA:42292]
  Location: Cytoplasm
  Function: Catalyzes the reversible formation of acyl-phosphate (acyl-PO(4)) from acyl-[acyl-carrier-protein] (acyl-ACP). This enzyme utilizes acyl-ACP as fatty acyl donor, but not acyl-CoA.
  Evidence for the pathway: by sequence model
Member: Glycerol-3-phosphate acyltransferase 1, gene plsY1 (BC_2398), UniProt Q81DG8, EC 2.3.1.275
  an acyl phosphate + sn-glycerol 3-phosphate = a 1-acyl-sn-glycero-3-phosphate + phosphate [RHEA:34075]
  Location: Cell membrane; Multi-pass membrane protein
  Evidence for the pathway: by sequence model
Member: Glycerol-3-phosphate acyltransferase 2, gene plsY2 (BC_3604), UniProt Q812Z6, EC 2.3.1.275
  an acyl phosphate + sn-glycerol 3-phosphate = a 1-acyl-sn-glycero-3-phosphate + phosphate [RHEA:34075]
  Location: Cell membrane; Multi-pass membrane protein
  Evidence for the pathway: by sequence model

Pathway: phospholipid metabolism (lipid metabolism) in Bacillus cereus (strain ATCC 14579 / DSM 31 / CCUG 7414 / JCM 2152 / NBRC 15305 / NCIMB 9373 / NCTC 2599 / NRRL B-3711).
